Organism: Sulfurihydrogenibium sp. (strain YO3AOP1)

Sub-pathway: L-glutamate 5-semialdehyde from L-glutamate
Step 2 of 2: Gamma-glutamyl phosphate reductase, gene proA (SYO3AOP1_0953), UniProt B2V9F3, EC 1.2.1.41
  L-glutamate 5-semialdehyde + phosphate + NADP(+) = L-glutamyl 5-phosphate + NADPH + H(+) [RHEA:19541]
  Location: Cytoplasm
  Function: Catalyzes the NADPH-dependent reduction of L-glutamate 5-phosphate into L-glutamate 5-semialdehyde and phosphate. The product spontaneously undergoes cyclization to form 1-pyrroline-5-carboxylate.
  Evidence for the pathway: by sequence model

Pathway: L-proline biosynthesis (amino-acid biosynthesis) in Sulfurihydrogenibium sp. (strain YO3AOP1).
